ABT-737
Rattus norvegicus, Comparative Toxicogenomics Database, MeSH C501332

Effects on cell and tissue processes:
- ABT-737 results in increased cell death, in Astrocytes, Cells, Cultured (PMID 20587533)
